AAAS: innate immunity interactions
Curated in InnateDB. Organism: Homo sapiens.

- ISG15 physically interacts with AAAS (physical interaction). coimmunoprecipitation, epithelial cell, cervical cancer cell line, PMID 16009940